# Type-2 angiotensin II receptor (gene AGTR2, UniProt P50052, HMDBP10882); also called AT2, Angiotensin II type-2 receptor

Organism: Homo sapiens
Location: Cell membrane; Multi-pass membrane protein
General function: Involved in G-protein coupled receptor protein signaling pathway
Specific function: Receptor for angiotensin II. Cooperates with MTUS1 to inhibit ERK2 activation and cell proliferation
Domains: 7tm_1 (PF00001)

## Associated metabolites
Angiotensin II; Tasosartan (PMID 11683476)

## Gene Ontology
Component: cell part; membrane part; intrinsic to membrane; integral to membrane
Function: molecular transducer activity; angiotensin type ii receptor activity; angiotensin receptor activity; peptide receptor activity, g-protein coupled; peptide receptor activity; receptor activity; signal transducer activity
Process: g-protein coupled receptor protein signaling pathway; cell surface receptor linked signaling pathway; signaling pathway; signaling

## References
PMID 14702039, PMID 15489334, PMID 15772651, PMID 7733925, PMID 7790004, PMID 7945336, PMID 8185599, PMID 7999093, PMID 7719706, PMID 15123706